Organism: Synechococcus sp. (strain CC9605)

Member: Magnesium-protoporphyrin IX monomethyl ester [oxidative] cyclase, gene acsF (Syncc9605_1310), UniProt Q3AK18, EC 1.14.13.81
  Mg-protoporphyrin IX 13-monomethyl ester + 3 NADPH + 3 O2 + 2 H(+) = 3,8-divinyl protochlorophyllide a + 3 NADP(+) + 5 H2O [RHEA:33235]
  Cofactors: Fe cation
  Function: Catalyzes the formation of the isocyclic ring in chlorophyll biosynthesis. Mediates the cyclase reaction, which results in the formation of divinylprotochlorophyllide (Pchlide) characteristic of all chlorophylls from magnesium-protoporphyrin IX 13-monomethyl ester (MgPMME).
  Evidence for the pathway: by sequence model
Member: Light-independent protochlorophyllide reductase subunit B, gene chlB (Syncc9605_0746), UniProt Q3ALL7, EC 1.3.7.7
  chlorophyllide a + oxidized 2[4Fe-4S]-[ferredoxin] + 2 ADP + 2 phosphate = protochlorophyllide a + reduced 2[4Fe-4S]-[ferredoxin] + 2 ATP + 2 H2O [RHEA:28202]
  Cofactors: [4Fe-4S] cluster
  Function: Component of the dark-operative protochlorophyllide reductase (DPOR) that uses Mg-ATP and reduced ferredoxin to reduce ring D of protochlorophyllide (Pchlide) to form chlorophyllide a (Chlide). This reaction is light-independent. The NB-protein (ChlN-ChlB) is the catalytic component of the complex.
  Evidence for the pathway: by sequence model
Member: Light-independent protochlorophyllide reductase iron-sulfur ATP-binding protein, gene chlL (Syncc9605_0741), UniProt Q3ALL9, EC 1.3.7.7
  chlorophyllide a + oxidized 2[4Fe-4S]-[ferredoxin] + 2 ADP + 2 phosphate = protochlorophyllide a + reduced 2[4Fe-4S]-[ferredoxin] + 2 ATP + 2 H2O [RHEA:28202]
  Cofactors: [4Fe-4S] cluster
  Evidence for the pathway: by sequence model
Member: Light-independent protochlorophyllide reductase subunit N, gene chlN (Syncc9605_0747), UniProt Q3ALL6, EC 1.3.7.7
  chlorophyllide a + oxidized 2[4Fe-4S]-[ferredoxin] + 2 ADP + 2 phosphate = protochlorophyllide a + reduced 2[4Fe-4S]-[ferredoxin] + 2 ATP + 2 H2O [RHEA:28202]
  Cofactors: [4Fe-4S] cluster
  Evidence for the pathway: by sequence model

Pathway: chlorophyll biosynthesis (light-independent) (porphyrin-containing compound metabolism) in Synechococcus sp. (strain CC9605).
